De novo biosynthesis of garbanzol and fustin in Streptomyces albus based on a potential flavanone 3‐hydroxylase with 2‐hydroxylase side activity
De novo biosynthesis of garbanzol and fustin in Streptomyces albus based on a potential flavanone 3‐hydroxylase with 2‐hydroxylase side activity. Laura Marín, et al. Microb Biotechnol. 2021 Sep;14(5):2009-2024. PMC8449655, F1

Proposed biosynthetic pathway for de novo production of flavonoids and chalcone licodione from naringenin chalcone (A) and isoliquiritigenin (B). 4CL, p‐coumarate CoA ligase; CHI, chalcone isomerase; CHR, chalcone reductase; CHS, chalcone synthase; F2H, flavanone 2‐hydroxylase; F3′H, flavonoid 3′‐hydroxylase; F3H, flavanone 3‐hydroxylase; FNS, flavone synthase; TAL, tyrosine ammonia‐lyase.

Candidate Homo sapiens genes, from OCR of the figure and alias matching: F3, FH, ENO1
